omega-oxomenaquinone-4 (cpd33702) in ModelSEED biochemistry

formula C31H38O3, charge 0, mass 458.639; SMILES CC1=C(C/C=C(\C)CC/C=C(\C)CC/C=C(\C)CC/C=C(\C)C=O)C(=O)c2ccccc2C1=O; InChIKey KCXDJKXJUPBWBS-PUTDXGHDSA-N

MetaCyc CPD-21312

Formed in:
- O2 + Reduced flavin + omega-hydroxymenaquinone-4 <=> 2 H2O + H+ + Flavin + omega-oxomenaquinone-4 (rxn44218)
Consumed in:
- O2 + Reduced flavin + omega-oxomenaquinone-4 <=> H2O + 2 H+ + Flavin + omega-carboxymenaquinone-4 (rxn42447)